5-Hydroxyconiferyl alcohol (cpd08985) in ModelSEED biochemistry

formula C10H12O4, charge 0, mass 196.0; SMILES COc1cc(/C=C/CO)cc(O)c1O; InChIKey NPNAJGCZQBQWQZ-NSCUHMNNSA-N

Synonyms: 5-hydroxy-coniferyl-alcohol

KEGG C12205; MetaCyc 5-HYDROXY-CONIFERYL-ALCOHOL

Formed in:
- NADPH + H+ + 5-Hydroxyconiferaldehyde <=> NADP + 5-Hydroxyconiferyl alcohol (rxn04424, EC 1.1.1.195)
- NADPH + O2 + H+ + Coniferol => H2O + NADP + 5-Hydroxyconiferyl alcohol (rxn04427, EC 1.14.13.-)
- 5-Hydroxyconiferyl alcohol [inside] <=> 5-Hydroxyconiferyl alcohol [outside] (rxn33624)
Consumed in:
- S-Adenosyl-L-methionine + 5-Hydroxyconiferyl alcohol <=> S-Adenosyl-homocysteine + H+ + Sinapyl alcohol (rxn04431, EC 2.1.1.68)
- 5-Hydroxyconiferyl alcohol <=> 5-Hydroxy-guaiacyl lignin (rxn07276, EC 1.11.1.21, 1.11.1.7)